ZDB-PUB-180704-7 RES complex
Organism: Danio rerio
Type: Gene Ontology causal activity model
Gene products: bud13, rbmx2, snip1

Activities:
1. activity of bud13 [mutant phenotype: PMID 29969449]
   is causally upstream of or within mRNA splicing, via spliceosome [mutant phenotype: PMID 29969449]
2. activity of rbmx2 [mutant phenotype: PMID 29969449]
   is causally upstream of or within mRNA splicing, via spliceosome [mutant phenotype: PMID 29969449]
3. activity of snip1 [mutant phenotype: PMID 29969449]
   is causally upstream of or within mRNA splicing, via spliceosome [mutant phenotype: PMID 29969449]